Caption: Gibbs free energy changes along the pathway of HNO generation from NH2OH by H2O2-treated CAT spectra studied with simple, complex, and ONIOM models. Molecule structures shown along the pathway are optimized with the simple model. I-1 to P-1 are doublets with +1 charge. I-2 to P have sextets with a + 1 charge. The complex and ONIOM model structures are represented by optimized I-1 of each model. Atom color: C – cyan, N – blue, O – red, H – gray, Fe – black. Residue numbers are from the PDB file 2IQF
Paper: Oxidative HNO Formation
Mechanisms from NH2OH via Two Different Heme Proteins and
Effects from Hemes, Nearby
Residues, and Protein Environments. Yelu Shi, et al. ACS Omega. 2025 Oct 25;10(43). PMC12593048, F2
Pathway figure: Gibbs free energy changes along the pathway of HNO generation from NH2OH by H2O2-treated CAT spectra studied with simple, complex, and ONIOM models
